Phf24 (MGI:MGI:2140712)
Organism: Mus musculus
Type: Gene Ontology causal activity model

Annotated activities:
- Phf24 acts causally upstream of or within regulation of synaptic transmission, GABAergic [PMID 25242222]
- Phf24 acts causally upstream of or within regulation of G protein-coupled receptor signaling pathway [PMID 25242222]
- Phf24 acts causally upstream of or within gamma-aminobutyric acid signaling pathway [PMID 25242222]
- Phf24 acts causally upstream of or within detection of mechanical stimulus involved in sensory perception of pain [PMID 25242222]
- Phf24 has protein binding; input Psmd11 [PMID 25242222]
- Phf24 has protein binding; input Gnai1 [PMID 25242222]
- Phf24 has protein binding; input Gnai3 [PMID 25242222]
Other statements:
- Phf24 has no recorded location [GO_REF:0000015]